A compound

## Properties
  Formula: C11H11ClN2O2
  Exact mass: 238.0509
  Mol weight: 238.67

## Reactions
  this compound + Oxygen <=> 2-Imino-3-(7-chloroindol-3-yl)propanoate + Hydrogen peroxide (R09560, EC 1.4.3.23)
  L-Tryptophan + FADH2 + Cl- + Oxygen + H+ <=> this compound + FAD + 2 H2O (R09570, EC 1.14.19.9)
  this compound + Oxygen <=> Monodechloroaminopyrrolnitrin + CO2 + 2 H2O (R11105)
  this compound + FADH2 + Cl- + Oxygen + H+ <=> 6,7-Dichloro-L-tryptophan + FAD + 2 H2O (R12034, EC 1.14.19.60)

## Pathways
  Staurosporine biosynthesis (map00404)
  Metabolic pathways (map01100)
  Biosynthesis of secondary metabolites (map01110)

## Modules
  Rebeccamycin biosynthesis, tryptophan => rebeccamycin (M00789)
  Pyrrolnitrin biosynthesis, tryptophan => pyrrolnitrin (M00790)

This compound is 7-Chloro-L-tryptophan.
KEGG compound C19687

## Cross-references
  PubChem: 135626155
  PDB-CCD: CTE[PDBj]
